MNXR173643: R09061

Reaction: chlorophyllide a (MNXM1108183) = 8-ethyl-12-methyl-3-vinylbacteriochlorophyllide d (MNXM726001)
Not balanced or not checked.

The same reaction in each source database:
- ModelSEED rxn15931 (R09061): Chlorophyllide = 3-Vinylbacteriochlorophyllide d
